potassium channel subfamily K member 17
KEGG ortholog K04925
Symbol: KCNK17, K2P17.1

Functional classification
  KEGG Orthology (KO) > Brite Hierarchies > Protein families: signaling and cellular processes > Ion channels
  Ion channels > Voltage-gated cation channels > Potassium channel, two-pore domain (K2P)

Genes in model organisms
  Homo sapiens (human): KCNK17
  Danio rerio (zebrafish): kcnk17

Cross-references
  GO: 0022841
  TC: 1.A.1.9.6

References
  Decher N et al. Characterization of TASK-4, a novel member of the pH-sensitive, two-pore domain potassium channel family. FEBS Lett 492:84-9 (2001) PMID:11248242
